Organism: Bacillus subtilis 168
Source: SubtiWiki

Genes in order:
1. ccpN (BSU_25250): transcriptional regulator (CcpN family)
2. yqfL (BSU_25240): modulator of CcpN activity

Operon: ccpN to yqfL operon
